Reaction: H2O + 4-Hydroxyaniline <-> NH3 + 1,4-Benzoquinone (SABIO-RK)
Pathways: Aminobenzoate degradation; Microbial metabolism in diverse environments
KEGG Reaction: R06852